Organism: Homo sapiens

Regulation collected from pathway and interaction resources:
1. ATM (Serine-protein kinase ATM) acts on [this gene product] [SPIKE; PMID 17525332]
2. FOXP3 (Forkhead box protein P3) regulates transcription of [this gene product] [HTRIdb; PMID 20554955]
3. Binding partners, no direction known: ABHD16A [HPRD, SPIKE; PMID 14667819, 16189514]

Intercellular roles and location: cell surface, extracellular, intracellular, plasma membrane, plasma membrane transmembrane, receptor, transmembrane

Target: GPRC5C
Identifier: Q9NQ84
Protein name: G protein-coupled receptor family C group 5 member C